Ortholog: trichothecene 3-O-acetyltransferase
KEGG ortholog K22889
Symbol: AYT1, TRI101
EC: 2.3.1.-

Functional classification:
* KEGG Orthology (KO) > Not Included in Pathway or Brite > Unclassified: metabolism > Enzymes with EC numbers

Genes in model organisms:
* Saccharomyces cerevisiae (budding yeast): AYT1

Cross-references:
* GO: 0045462

References:
* Alexander NJ et al. The identification of the Saccharomyces cerevisiae gene AYT1(ORF-YLL063c) encoding an acetyltransferase. Yeast 19:1425-30 (2002) PMID:12478589
